Relations of Homo sapiens N-acetylarylamine in HumanCyc, through Pathway Commons
These relations were computed from reaction records, so a cited paper may support only one of the underlying steps.

N-acetylarylamine is produced from acetyl-CoA(4-); anilines.